EC 2.1.1.271: cobalt-precorrin-4 methyltransferase (BRENDA)
Reaction: S-adenosyl-L-methionine + cobalt-precorrin-4 = S-adenosyl-L-homocysteine + cobalt-precorrin-5A
Class: Transferases > Transferring one-carbon groups > Methyltransferases
Synonyms: CbiF, Cobalt-precorrin-4 C(11)-methyltransferase, cobalt-precorrin-4 transmethylase
BRENDA pathways: vitamin B12 metabolism
KEGG pathways: Porphyrin metabolism
MetaCyc pathways: cob(II)yrinate a,c-diamide biosynthesis I (early cobalt insertion); cob(II)yrinate a,c-diamide biosynthesis II (late cobalt incorporation)

Protein:
- Salmonella enterica [Kajiwara 2006]
- gene cbiF; Priestia megaterium, Priestia megaterium DSM 509 [Moore 2013]
- gene cobM; Pseudomonas denitrificans (nom. rej.) [Roessner 2002]
- i.e. Propionibacterium shermanii, gene cbiF; Propionibacterium freudenreichii [Roessner 2002]
- cbiF (O87696); Priestia megaterium [Raux 1998, Schubert 1998]

Natural substrates and products:
- the organism performs the aerobic cobalamin biosynthesis variant; Pseudomonas denitrificans (nom. rej.) [Roessner 2002]
- the organism performs the anaerobic cobalamin biosynthesis variant; Propionibacterium freudenreichii [Roessner 2002]
- S-adenosyl-L-methionine + cobalt-precorrin-4 -> S-adenosyl-L-homocysteine + cobalt-precorrin-5 (enzyme is involved in anaerobic cobalamin, i.e. vitamin B12, biosynthesis, pathway overview); Propionibacterium freudenreichii [Roessner 2002]
- S-adenosyl-L-methionine + cobalt-precorrin-4 -> S-adenosyl-L-homocysteine + cobalt-precorrin-5A (cobalt-precorrin-4 has is a pathway intermediate of cobinamide biosynthesis); Priestia megaterium, Priestia megaterium DSM 509 [Moore 2013]
- S-adenosyl-L-methionine + precorrin-4 -> S-adenosyl-L-homocysteine + precorrin-5 (enzyme is involved in aerobic cobalamin, i.e. vitamin B12, biosynthesis, pathway overview); Pseudomonas denitrificans (nom. rej.) [Roessner 2002]

Substrates and products:
- S-adenosyl-L-methionine + cobalt-precorrin-4 -> S-adenosyl-L-homocysteine + cobalt-precorrin-5; Priestia megaterium [Raux 1998, Schubert 1998]
- S-adenosyl-L-methionine + cobalt-precorrin-4 -> S-adenosyl-L-homocysteine + cobalt-precorrin-5 (C-11 methylation); Propionibacterium freudenreichii [Roessner 2002]
- S-adenosyl-L-methionine + cobalt-precorrin-4 -> S-adenosyl-L-homocysteine + cobalt-precorrin-5A; Priestia megaterium, Priestia megaterium DSM 509 [Moore 2013]
- S-adenosyl-L-methionine + cobalt-precorrin-4 -> S-adenosyl-L-homocysteine + cobalt-precorrin-5A (isoform CbiF is the SAM-cobalt-precorrin 4 methyl transferase which methylates the C-11 position, the product can be named cobalt-precorrin 5A. The enzyme has a high degree of nonspecificity and methylates several closely related porphyrinoids at this R-position); Salmonella enterica [Kajiwara 2006]
- S-adenosyl-L-methionine + precorrin-4 -> S-adenosyl-L-homocysteine + precorrin-5 (C-11 methylation); Pseudomonas denitrificans (nom. rej.) [Roessner 2002]

Cofactors:
- S-adenosyl-L-methionine; Priestia megaterium [Moore 2013]
- S-adenosyl-L-methionine (cofactor, but protein does not associate with S-adenosyl-L-methionine upon gel filtration); Priestia megaterium [Raux 1998]

Function:
- metabolism (the enzyme is involved in the cobinamide biosynthesis); Priestia megaterium [Moore 2013]
- physiological function (His-tagged protein is able to complement a Salmonella typhimurium cbiF mutant); Priestia megaterium [Raux 1998]

Variants:
- by combining the enzymes CbiH60, CbiF, and CbiG with the cofactors SAM and dithionite, and the substrate cobalt-factor III in an enzyme-mixture incubation over 80% transformation of cobalt-factor III into cobalt-precorrin-5B can be achieved; Priestia megaterium [Moore 2013]

Subunits:
- dimer (2 * 31000, SDS-PAGE); Priestia megaterium [Raux 1998]
- dimer (2 * 31000, SDS-PAGE, recombinant protein including His-tag); Priestia megaterium [Raux 1998]

Molecular weight:
- 31000 Da (2 * 31000, SDS-PAGE); Priestia megaterium [Raux 1998]
- 31000 Da (2 * 31000, SDS-PAGE, recombinant protein including His-tag); Priestia megaterium [Raux 1998]
- 62000 Da (gel filtration); Priestia megaterium [Raux 1998]

Stability:
- stable to freezing at -20°C; Priestia megaterium [Raux 1998]

Storage:
- -20°C, protein reduced in volume to a concentration in excess of 10 mg/ml is stable to freezing and remains in solution when thawed; Priestia megaterium [Raux 1998]
- 4°C, protein can be stored for several weeks; Priestia megaterium [Raux 1998]

Crystal structure:
- to 2.4 A resolution. Protein shows two discrete crystal forms, and crystals only grow in the presence of either S-adenosyl-L-methionine or S-adenosyl-L-homocysteine; Priestia megaterium [Raux 1998]
- to 2.4 A resolution. The enzyme contains two alpha/beta domains forming a trough in which S-adenosyl-L-homocysteine binds. The entire structure follows a beta-alpha repeating pattern with the single exception of a beta-hairpin late in the C-terminal domain. A second crystal form determined at 3.1 A resolution highlights the flexibility of two loops around the S-adenosyl-L-homocysteine-binding site; Priestia megaterium [Schubert 1998]

Cloning:
- expression in Escherichia coli; Priestia megaterium [Raux 1998]
- gene cbiF, DNA and amino acid sequence determination and analysis, genetic organization, co-overexpression of enzymes and reconstruction of the anaerobic cobalamin biosynthetic pathway in Escherichia coli in a construct comprising several genes, overview; Propionibacterium freudenreichii [Roessner 2002]
- overexpression in Escherichia coli; Priestia megaterium [Raux 1998]

Purification:
- recombinant enzyme; Priestia megaterium [Raux 1998]

Names used:
- CbiF; Priestia megaterium, Salmonella enterica [Raux 1998, Kajiwara 2006, Moore 2013]
- Cobalt-precorrin-4 C(11)-methyltransferase; Priestia megaterium [Raux 1998]
- cobalt-precorrin-4 transmethylase; Priestia megaterium [Raux 1998]

References:
[Raux 1998] Raux, E.; Schubert, H.L.; Woodcock, S.C.; Wilson, K.S.; Warren, M.J. Cobalamin (vitamin B12) biosynthesis--cloning, expression and crystallisation of the Bacillus megaterium S-adenosyl-L-methionine-dependent cobalt-precorrin-4 transmethylase CbiF (1998), Eur. J. Biochem., 254, 341-346.
[Schubert 1998] Schubert, H.L.; Wilson, K.S.; Raux, E.; Woodcock, S.C.; Warren, M.J. The X-ray structure of a cobalamin biosynthetic enzyme, cobalt-precorrin-4 methyltransferase (1998), Nat. Struct. Biol., 5, 585-592.
[Roessner 2002] Roessner, C.A.; Huang, K.X.; Warren, M.J.; Raux, E.; Scott, A.I. Isolation and characterization of 14 additional genes specifying the anaerobic biosynthesis of cobalamin (vitamin B12) in Propionibacterium freudenreichii (P. Shermanii) (2002), Microbiology, 148, 1845-1853.
[Kajiwara 2006] Kajiwara, Y.; Santander, P.J.; Roessner, C.A.; Perez, L.M.; Scott, A.I. Genetically engineered synthesis and structural characterization of cobalt-precorrin 5A and -5B, two new intermediates on the anaerobic pathway to vitamin B12: definition of the roles of the CbiF and CbiG enzymes (2006), J. Am. Chem. Soc., 128, 9971-9978.
[Moore 2013] Moore, S.; Lawrence, A.; Biedendieck, R.; Deery, E.; Frank, S.; Howard, M.; Rigby, S.; Warren, M. Elucidation of the anaerobic pathway for the corrin component of cobalamin (vitamin B12) (2013), Proc. Natl. Acad. Sci. USA, 110, 14906-14911.